Ubiquinone biosynthesis in Shewanella baltica (strain OS195)

Class: Cofactor biosynthesis

Member: 4-hydroxybenzoate octaprenyltransferase, gene ubiA (Sbal195_4014), UniProt A9L4Q8, EC 2.5.1.39
  all-trans-octaprenyl diphosphate + 4-hydroxybenzoate = 4-hydroxy-3-(all-trans-octaprenyl)benzoate + diphosphate [RHEA:27782]
  Cofactors: Mg(2+)
  Location: Cell inner membrane; Multi-pass membrane protein
  Function: Catalyzes the prenylation of para-hydroxybenzoate (PHB) with an all-trans polyprenyl group. Mediates the second step in the final reaction sequence of ubiquinone-8 (UQ-8) biosynthesis, which is the condensation of the polyisoprenoid side chain with PHB, generating the first membrane-bound Q intermediate 3-octaprenyl-4-hydroxybenzoate.
  Evidence for the pathway: by sequence model
Member: 3-octaprenyl-4-hydroxybenzoate carboxy-lyase, gene ubiD (Sbal195_3985), UniProt A9L4M9, EC 4.1.1.98
  a 4-hydroxy-3-(all-trans-polyprenyl)benzoate + H(+) = a 2-(all-trans-polyprenyl)phenol + CO2 [RHEA:41680]
  Cofactors: prenylated FMN, Mn(2+)
  Location: Cell membrane; Peripheral membrane protein
  Function: Catalyzes the decarboxylation of 3-octaprenyl-4-hydroxy benzoate to 2-octaprenylphenol, an intermediate step in ubiquinone biosynthesis.
  Evidence for the pathway: by sequence model
Member: Ubiquinone/menaquinone biosynthesis C-methyltransferase UbiE, gene ubiE (Sbal195_0431), UniProt A9KYL8, EC 2.1.1.163, 2.1.1.201
  a 2-demethylmenaquinol + S-adenosyl-L-methionine = a menaquinol + S-adenosyl-L-homocysteine + H(+) [RHEA:42640]
  a 2-methoxy-6-(all-trans-polyprenyl)benzene-1,4-diol + S-adenosyl-L-methionine = a 5-methoxy-2-methyl-3-(all-trans-polyprenyl)benzene-1,4-diol + S-adenosyl-L-homocysteine + H(+) [RHEA:28286]
  Function: Methyltransferase required for the conversion of demethylmenaquinol (DMKH2) to menaquinol (MKH2) and the conversion of 2-polyprenyl-6-methoxy-1,4-benzoquinol (DDMQH2) to 2-polyprenyl-3-methyl-6-methoxy-1,4-benzoquinol (DMQH2).
  Evidence for the pathway: by sequence model
Member: Ubiquinone biosynthesis O-methyltransferase, gene ubiG (Sbal195_2405), UniProt A9L2Y4, EC 2.1.1.222, 2.1.1.64
  a 3-demethylubiquinol + S-adenosyl-L-methionine = a ubiquinol + S-adenosyl-L-homocysteine + H(+) [RHEA:44380]
  a 3-(all-trans-polyprenyl)benzene-1,2-diol + S-adenosyl-L-methionine = a 2-methoxy-6-(all-trans-polyprenyl)phenol + S-adenosyl-L-homocysteine + H(+) [RHEA:31411]
  Function: O-methyltransferase that catalyzes the 2 O-methylation steps in the ubiquinone biosynthetic pathway.
  Evidence for the pathway: by sequence model
Regulator: Probable protein kinase UbiB, gene ubiB (Sbal195_0429), UniProt A9KYL6, EC 2.7.-.-
  Location: Cell inner membrane; Multi-pass membrane protein
  Function: Is probably a protein kinase regulator of UbiI activity which is involved in aerobic coenzyme Q (ubiquinone) biosynthesis.
